NAA25 (N(alpha)-acetyltransferase 25, NatB auxiliary subunit)
Signalling relations curated in SPIKE. Organism: Homo sapiens.

- Upstream: MYC activates (+) NAA25 by transcription regulation. MYC putative target genes [Zeller 2006, PMID 17093053]
- Interacts with: CDK2 (Y2H) [PMID 17145710, 17353931]